Vacuolar amino acid transporter 3 (AVT3, YKL146W, UniProt P36062)

Organism: Saccharomyces cerevisiae S288C
Location: Vacuole membrane; Multi-pass membrane protein
General function: Amino acid transport and metabolism
Specific function: Involved in amino acid efflux from the vacuole to the cytoplasm. Capable of transporting large neutral amino acids including tyrosine, glutamine, asparagine, isoleucine and leucine

Metabolites
L-Glutamine; L-Isoleucine; L-Asparagine; L-Tyrosine; L-Leucine; hydron

References
PMID 8091859, PMID 8196765, PMID 11274162, PMID 17330950, PMID 17563356, PMID 18407956